Curated chemical-gene interactions, Comparative Toxicogenomics Database
Organism: Caenorhabditis elegans

The compound results in increased expression of mRNA:
- COX1, hsp-90 (PMID 21381052)

Compound: Air Pollutants (MeSH D000393)
